# Icos (inducible T cell co-stimulator)

Organism: Mus musculus
Source: PhosphoSitePlus regulatory sites

Modified sites with a known effect (1):
- Y181 phosphorylation: VHDPNSEyMFMAAVN | function: molecular association, regulation | protein binding: PIK3CB (induced); PIK3CD (induced); PIK3R1 (induced); PIK3CA (induced) | PMID 21188463

Protein type: Membrane protein, integral
UniProt: Q9WVS0
